Organism: Homo sapiens
Modification: phosphorylation

Substrates and sites (the sources may list a subunit or partner of the modifying enzyme):
1. BRAF: Ser446 [HPRD, KEA, PhosphoSite, phosphoELM; PMID 16803888, 18452278, 18669648, 18691976, 19651622, 20068231, 20166139]
2. RAF1: Ser338 [HPRD, KEA, PhosphoSite, phosphoELM; PMID 16803888]

Enzyme: RHEB
Protein name: GTP-binding protein Rheb